UDP-alpha-D-glucose:monoglucosyl-enterobactin 5'-C-beta-D-glucosyltransferase (configuration-inverting)
KEGG reaction R12470

[Equation]
UDP-glucose + Monoglucosyl-enterobactin <=> UDP + Diglucosyl-enterobactin

[Compounds]
  UDP (C00015, C9H14N2O12P2)
  UDP-glucose (C00029, C15H24N2O17P2)
  Monoglucosyl-enterobactin (C22180)
  Diglucosyl-enterobactin (C22181, C42H47N3O25)

[Enzymes]
  enterobactin C-glucosyltransferase (EC 2.4.1.369)

[Cross-references]
  RHEA: 59099
